ternatin C3 biosynthesis (MetaCyc pathway; reactions matched in BKMS-react)

-  (EC 2.3.1): ternatin C5 + 1-O-(4-coumaroyl)-beta-D-glucose = ternatin C3 + D-glucopyranose
   note: natural substrates
   ids: MetaCyc RXN-14496
Gene names in square brackets are Swiss-Prot proteins with that EC number.